A KEGG ortholog group

[Functional classification]
KEGG Orthology (KO) > Brite Hierarchies > Protein families: metabolism > Glycosyltransferases
Glycosyltransferases > Glycan extension > Type 2 chain/Poly-N-acetyllactosamine

The ortholog described above: beta-1,3-N-acetylglucosaminyltransferase 9
KEGG ortholog K18705
Symbol: B3GNT9
EC: 2.4.1.-

[Genes in model organisms]
Homo sapiens (human): B3GNT9
Mus musculus (house mouse): B3gnt9
Rattus norvegicus (rat): B3gnt9
Danio rerio (zebrafish): b3gnt9

[Cross-references]
CAZy: GT31
